Organism: Petroselinum crispum (Parsley) (Petroselinum hortense)

Sub-pathway: trans-4-coumarate from trans-cinnamate
Step 1 of 1: Trans-cinnamate 4-monooxygenase, gene CYP73A10, UniProt Q43033, EC 1.14.14.91
  (E)-cinnamate + reduced [NADPH--hemoprotein reductase] + O2 = (E)-4-coumarate + oxidized [NADPH--hemoprotein reductase] + H2O + H(+) [RHEA:10608]
  Cofactors: heme
  Location: Membrane; Single-pass membrane protein
  Evidence for the pathway: curator inference

Pathway: trans-4-coumarate biosynthesis (phenylpropanoid metabolism) in Petroselinum crispum (Parsley) (Petroselinum hortense).
